MHC class II antigen processing pathways containing P
Porphyromonas gingivalis infection-induced tissue and bone transcriptional profiles. Archana Meka, et al. Mol Oral Microbiol. ;25(1):61-74. PMC3001241, F1

MHC class II antigen processing pathways containing P. gingivalis differentially regulated genes in calvarial tissue and calvarial bone at P < 0.05, adopted from Pathway Express and using the Kyoto Encyclopedia of Genes and Genomes nomenclature. Red indicates up regulation, blue indicates repressed, and green indicates no change in gene expression. An arrow indicates a molecular interaction resulting in activation of T cell receptor signaling pathway, and a line without an arrowhead indicates a molecular interaction resulting in inhibition.

Text mining of the figure suggests these Homo sapiens genes: CTSB, CD4, CIITA
